Kinetic measurements of one enzymatic reaction
Taxus cuspidata: taxadiene 5alpha-hydroxylase (EC 1.14.14.176), T5aOH (Q6WG30). Source: Cytochrome p450 taxadiene 5alpha-hydroxylase, a mechanistically unusual monooxygenase catalyzing the first oxygenation step of taxol biosynthesis (PMID 15123267).
  - forward direction
Taxus media: taxadiene 5alpha-hydroxylase (EC 1.14.14.176). Source: Cytochrome p450 taxadiene 5alpha-hydroxylase, a mechanistically unusual monooxygenase catalyzing the first oxygenation step of taxol biosynthesis (PMID 15123267).
  - forward direction

Reaction: H+ + NADPH + O2 + Taxa-4(20),11(12)-diene <-> H2O + NADP+ + Taxa-4(20),11(12)-dien-5alpha-ol (SABIO-RK)